Ligand: PRSS55
Organism: Homo sapiens
Protein name: Serine protease 55

Receptors in cell-cell communication lists:
1. LRRC4 (Leucine-rich repeat-containing protein 4): listed by NicheNet v2